Pathway: 7,8-dihydroneopterin triphosphate biosynthesis
Organism: Mycobacterium bovis (strain ATCC BAA-935 / AF2122/97)

Class: Cofactor biosynthesis

Sub-pathway: 7,8-dihydroneopterin triphosphate from GTP
Step 1 of 1: GTP cyclohydrolase 1, gene folE (BQ2027_MB3639C), UniProt P64208, EC 3.5.4.16
  GTP + H2O = 7,8-dihydroneopterin 3'-triphosphate + formate + H(+) [RHEA:17473]
